MNXR154285: Acyl-CoA: diacylglycerol acyltransferase (16:1(9Z)/14:0/18:2(9Z,12Z))

Reaction: 1,2-Diacyl-sn-glycerol(16:1(9Z)/14:0) (MNXM1091519) + (9Z,12Z)-octadecadienoyl-CoA (MNXM735506) = Triacylglycerol (16:1(9Z)/14:0/18:2(9Z,12Z)) (MNXM1094188) + CoA (MNXM727276)
Not balanced or not checked.

The same reaction in each source database:
- BiGG ACOADAGAT_HDE_MYRS_LNA_c (Acyl-CoA: diacylglycerol acyltransferase (16:1(9Z)/14:0/18:2(9Z,12Z))): Coenzyme A + Triacylglycerol (16:1(9Z)/14:0/18:2(9Z,12Z)) = Linoleic coenzyme A + 1,2-Diacyl-sn-glycerol(16:1(9Z)/14:0)
